Organism: Pseudomonas entomophila (strain DSM 28517 / CCUG 61470 / CECT 7985 / L48)

Sub-pathway: L-valine from pyruvate
Step 2 of 4: Ketol-acid reductoisomerase (NADP(+)), gene ilvC (PSEEN4709), UniProt Q1I4R5, EC 1.1.1.86
  (2R)-2,3-dihydroxy-3-methylbutanoate + NADP(+) = (2S)-2-acetolactate + NADPH + H(+) [RHEA:22068]
  (2R,3R)-2,3-dihydroxy-3-methylpentanoate + NADP(+) = (S)-2-ethyl-2-hydroxy-3-oxobutanoate + NADPH + H(+) [RHEA:13493]
  Cofactors: Mg(2+)
  Function: Involved in the biosynthesis of branched-chain amino acids (BCAA). Catalyzes an alkyl-migration followed by a ketol-acid reduction of (S)-2-acetolactate (S2AL) to yield (R)-2,3-dihydroxy-isovalerate. In the isomerase reaction, S2AL is rearranged via a Mg-dependent methyl migration to produce 3-hydroxy-3-methyl-2-ketobutyrate (HMKB). In the reductase reaction, this 2-ketoacid undergoes a metal-dependent reduction by NADPH to yield (R)-2,3-dihydroxy-isovalerate.
  Evidence for the pathway: by sequence model
Step 3 of 4: Dihydroxy-acid dehydratase, gene ilvD (PSEEN0282), UniProt Q1IGF7, EC 4.2.1.9
  (2R)-2,3-dihydroxy-3-methylbutanoate => 3-methyl-2-oxobutanoate + H2O [RHEA:24809]
  (2R,3R)-2,3-dihydroxy-3-methylpentanoate => (S)-3-methyl-2-oxopentanoate + H2O [RHEA:27694]
  Cofactors: [2Fe-2S] cluster, Mg(2+)
  Function: Functions in the biosynthesis of branched-chain amino acids. Catalyzes the dehydration of (2R,3R)-2,3-dihydroxy-3-methylpentanoate (2,3-dihydroxy-3-methylvalerate) into 2-oxo-3-methylpentanoate (2-oxo-3-methylvalerate) and of (2R)-2,3-dihydroxy-3-methylbutanoate (2,3-dihydroxyisovalerate) into 2-oxo-3-methylbutanoate (2-oxoisovalerate), the penultimate precursor to L-isoleucine and L-valine, respectively.
  Evidence for the pathway: by sequence model

Pathway: L-valine biosynthesis (amino-acid biosynthesis) in Pseudomonas entomophila (strain DSM 28517 / CCUG 61470 / CECT 7985 / L48).
